EC 2.7.2.11: glutamate 5-kinase (BRENDA) (part 2 of 2)
Reaction: ATP + L-glutamate = ADP + L-glutamate 5-phosphate

Tatehashi, Y.; Watanabe, D.; Takagi, H. gamma-Glutamyl kinase is involved in selective autophagy of ribosomes in Saccharomyces cerevisiae (2016), FEBS Lett., 590, 2906-2914.
Organisms: Saccharomyces cerevisiae
Protein: PRO1 (P32264) (gene PRO1)
Natural substrates and products: ATP + L-glutamate -> ADP + L-glutamate 5-phosphate
Cofactors: ATP
Function: malfunction (the DELTApro1 cells are more sensitive to various stresses than wild-type cells. Yeast cells with gene PRO1 deletion or expressing inactive enzyme display a defect for ribophagy but not for nonselective autophagy. Yeast strains deficient ribophagy are sensitive to nitrogen starvation); metabolism (gamma-glutamyl kinase is a key enzyme in the Saccharomyces cerevisiae proline biosynthesis pathway); conserved residue Asp156 plays an important role in the catalytic activity; physiological function (the enzyme has an alternative function independent of proline biosynthesis. Gene PRO1 genetically interacts with UBP3, which encodes ubiquitin-specific protease, and is required for selective autophagy of ribosomes (ribophagy). The enzyme activity is indispensable for ribophagy, ribophagy is important for cell survival during nitrogen starvation)
Variants: D156A (site-directed mutagenesis, inactive mutant); construction of a gene PRO1 disruption mutant, phenotype, detailed overview. Overexpression of wild-type enzyme partially suppresses the phenotype of the DELTApro1 strain, which is deficient in ribophagy
Cloning: gene PRO1, cloning of mutants in Escherichia coli strain DH5alpha
Names used: gamma-glutamyl kinase

Tatehashi, Y.; Takagi, H. Characterization of gamma-glutamyl kinase mutants from Saccharomyces cerevisiae (2013), J. Biosci. Bioeng., 116, 576-579.
Organisms: Saccharomyces cerevisiae
Protein: PRO1 (P32264) (gene PRO1)
Natural substrates and products: ATP + L-glutamate -> ADP + L-glutamate 5-phosphate
Cofactors: ATP
Inhibitors (-): L-proline (feedback inhibition)
Function: malfunction (Yeast cells expressing mutant enzymes D154N and I150T accumulate proline and show a higher tolerance to various stresses, including freezing, ethanol, osmotic pressure, and heat shock); metabolism (gamma-glutamyl kinase is a key enzyme in the Saccharomyces cerevisiae proline biosynthesis pathway); residues Asp154 and Ile150 in the Saccharomyces cerevisiae gamma-glutamate kinase are important for allosteric regulation and the affinity with L-proline and L-glutamate, but not with ATP. The PUA domain itself is required for the full display of enzyme activity, but is not involved in the allosteric regulation and the affinity with substrates and proline. The proline-auxotrophic yeast strain BY4741DELTApro1DELTAcar2 that expresses the PUA domain deletion-mutant grows even on proline-free medium, although a growth defect is observed
Variants: D154N (site-directed mutagenesis, the mutant enzyme is less sensitive to proline feedback inhibition compared to the wild-type enzyme and shows an increased thermostability); I150T (site-directed mutagenesis, the mutant enzyme is less sensitive to proline feedback inhibition compared to the wild-type enzyme and shows an increased thermostability)
Subunits: enzyme domain organization, overview
pH optimum: 7.4 (assay at)
Temperature optimum: 30 °C (assay at)
Cloning: gene PRO1
Names used: gamma-glutamyl kinase; scGK

Makafe, G.G.; Hussain, M.; Surineni, G.; Tan, Y.; Wong, N.K.; Julius, M.; Liu, L.; Gift, C.; Jiang, H.; Tang, Y.; Liu, J.; Tan, S.; Yu, Z.; Liu, Z.; Lu, Z.; Fang, C.; Zhou, Y.; Zhang, J.; Zhu, Q.; Liu, J.; Zhang, T. Quinoline derivatives kill Mycobacterium tuberculosis by activating glutamate kinase (2019), Cell Chem. Biol., 26, 1187-1194 .
Organisms: Mycobacterium tuberculosis, Mycobacterium tuberculosis H37Rv
Protein: proB (P9WHU9) [Mycobacterium tuberculosis, Mycobacterium tuberculosis H37Rv]
Natural substrates and products: ATP + L-glutamate -> ADP + L-glutamate 5-phosphate [Mycobacterium tuberculosis, Mycobacterium tuberculosis H37Rv]
Metals and ions: Mg2+ (80 mM used in assay conditions) [Mycobacterium tuberculosis]
Activators (+): 4-(11H-indolo[3,2-c]quinolin-6-yl)aniline (Z0933M) [Mycobacterium tuberculosis]; 6-(4-(pyrrolidin-1-yl)phenyl)-11H-pyrido[2',3':4,5]pyrrolo[3,2-c]quinoline (Z0930) [Mycobacterium tuberculosis]; tert-butyl(4-(11H-indolo[3,2-c]quinolin-6-yl)phenyl)carbamate (Z0933) [Mycobacterium tuberculosis]
Inhibitors (-): L-proline (feedback inhibitor) [Mycobacterium tuberculosis]
KM: 92.8 mM for L-glutamate (at pH 7.2 and 37°C) [Mycobacterium tuberculosis]
Function: physiological function (enzyme activation kills Mycobacterium tuberculosis via induction of proline and reactive oxygen species overproduction) [Mycobacterium tuberculosis]
Variants: A226S (the mutant has 1.2fold increased activity and higher thermostability compared to the wild type enzyme) [Mycobacterium tuberculosis]
Temperature optimum: 25 °C [Mycobacterium tuberculosis]
Cloning: expressed in Escherichia coli BL21 (lambdaDE3) cells [Mycobacterium tuberculosis]
Purification: HisTrap column chromatography [Mycobacterium tuberculosis]

Sienkiewicz, N.; Ong, H.B.; Fairlamb, A.H. Characterisation of a putative glutamate 5-kinase from Leishmania donovani (2018), FEBS J., 285, 2662-2678 .
Organisms: Leishmania donovani
Protein: G5K (A0A0R6Y3I5)
Natural substrates and products: ATP + L-glutamate -> ADP + L-glutamate 5-phosphate
Substrates and products: ATP + glutaric acid -> ? (29% activity compared to L-glutamate); ATP + L-glutamate -> ADP + L-glutamate 5-phosphate (100% activity); GTP, CTP or UTP do not replace ATP as phosphate donor. The enzyme has no activity with aminovaleric acid and 2-amino-4-phosphonobutyric acid
Metals and ions: Mg2+ (5 mM used in assay conditions)
Inhibitors (-): 3,4-dehydro-L-proline (9% residual activity at 1 mM); alpha-methyl-L-proline (82% residual activity at 1 mM); cis-4-hydroxy-L-proline (87% residual activity at 1 mM); L-4-thioproline (66% residual activity at 1 mM); L-azetidine-2-carboxylic acid (25% residual activity at 1 mM); L-prolinamide (96% residual activity at 1 mM); L-proline (4% residual activity at 1 mM); L-trans-pyrrolidine-2,4-dicarboxylic acid (84% residual activity at 1 mM); Mg2+; L-pipecolinic acid, D-pipecolinic acid, N-methyl-L-proline, cis-3-hydroxy-L-proline, trans-1-acetyl-4-hydroxy-L-proline, D-proline as well as L-citrulline and D,L-ornithine at 1 mM concentration do not inhibit the enzymatic conversion of L-glutamate; N-acetyl-L-proline (93% residual activity at 1 mM); trans-4-hydroxy-L-proline (89% residual activity at 1 mM)
Ki: 43 mM for Mg2+ (at pH 7.4 and 25°C)
IC50: 0.39 mM for L-proline (at pH 7.4 and 25°C); 0.49 mM for 3,4-dehydro-L-proline (at pH 7.4 and 25°C); 0.73 mM for L-azetidine-2-carboxylic acid (at pH 7.4 and 25°C); 1.8 mM for L-4-thioproline (at pH 7.4 and 25°C)
KM: 0.6 mM for ATP (at pH 7.4 and 25°C); 10 mM for L-glutamate (at pH 7.4 and 25°C)
kcat: 11.7 s-1 for ATP (at pH 7.4 and 25°C); 12.8 s-1 for L-glutamate (at pH 7.4 and 25°C)
kcat/KM: 1.28 mM-1 s-1 for L-glutamate (at pH 7.4 and 25°C); 19.5 mM-1 s-1 for ATP (at pH 7.4 and 25°C)
Source tissue: promastigote
Subunits: homotetramer (4 * 29000, SDS-PAGE); homotetramer (4 * 29033, calculated from amino acid sequence); homotetramer (4 * 29100, MALDI-TOF mass spectrometry)
Molecular weight: 105000 Da (gel filtration)
Cloning: expressed in Escherichia coli C41(DE3) pLysS cells
Purification: GST resin column chromatography
Names used: G5K; gamma-glutamyl kinase

Murakami, N.; Kotaka, A.; Isogai, S.; Ashida, K.; Nishimura, A.; Matsumura, K.; Hata, Y.; Ishida, H.; Takagi, H. Effects of a novel variant of the yeast gamma-glutamyl kinase Pro1 on its enzymatic activity and sake brewing (2020), J. Ind. Microbiol. Biotechnol., 47, 715-723 .
Organisms: Saccharomyces cerevisiae
Protein: PRO1 (P32264)
Natural substrates and products: ATP + L-glutamate -> ADP + L-glutamate 5-phosphate
Metals and ions: Mg2+ (10 mM used in assay conditions)
Inhibitors (-): L-proline
Specific activity: 11 µmol/min/mg (mutant enzyme Q79H, at pH 7.4 and 30°C); 14.3 µmol/min/mg (mutant enzyme I150T, at pH 7.4 and 30°C); 14.3 µmol/min/mg (wild type enzyme, at pH 7.4 and 30°C)
Function: metabolism (key enzyme in proline biosynthesis)
Variants: I150T (the mutant is greatly insensitive to feedback inhibition, leading to L-proline overproduction. The relative activity of the variant is 59% in the presence of 100 mM L-proline. The specific activity of the variant is slightly reduced compared with the wild type enzyme); Q79H (the mutation results in extreme desensitization to feedback inhibition by L-proline, leading to L-proline overproduction. The relative activity of the variant is 96% in the presence of 100 mM L-proline and 87% in the presence of 400 mM L-proline. The specific activity of the variant is slightly reduced compared with the wild type enzyme)
Cloning: expressed in Escherichia coli BL21(DE3) cells
Purification: Ni-Sepharose column chromatography
Names used: gamma-glutamyl kinase; PRO1